Causal activity model. Organism: Mus musculus.

1. receptor ligand activity, enabled by Nrg3 [physical interaction, sequence orthology: PMID 12466964, PMID 9275162]
   occurs in: extracellular region [PMID 12466964, PMID 30049711]
   part of: ERBB4 signaling pathway [PMID 12466964, PMID 9275162]
   directly positively regulates (+) step 2 (Erbb4 neuregulin receptor activity) [physical interaction, sequence orthology: PMID 12466964, PMID 9275162]

2. neuregulin receptor activity, enabled by Erbb4 [sequence orthology: PMID 12466964, PMID 9275162]
   occurs in: plasma membrane [PMID 12466964, PMID 9275162]
   part of: ERBB4 signaling pathway [PMID 12466964, PMID 9275162]

Gene products: Erbb4, Nrg3

Model: ERBB4 signaling pathway 1 (Mouse)
Sourced from: R-HSA-1236394